Relations of Homo sapiens PLPP3 in KEGG, through Pathway Commons
These relations were computed from reaction records, so a cited paper may support only one of the underlying steps.

PLPP3 catalyses a step that follows the step catalysed by GPLD1.